# Idiopathic achalasia of esophagus
Organism: Homo sapiens
Source: DisGeNet, disease

Members (4):
- CRLF1, HLA-DQA1, HLA-DQB1, NOS1